# MKK5

Organism: Leishmania mexicana
Source: iPTMnet
Note: the organism is that of the substrates

Substrates (phosphorylation sites) (1):
- MPK4: T190 (UniProt); Y192 (UniProt); PMID 20178803
